Regulation of Glucokinase by Glucokinase Regulatory Protein

Organism: Homo sapiens
Source: Reactome R-HSA-170822; GO: regulation of glycolytic process (GO:0006110)

Part of: Glycolysis

Glucokinase (GCK1) is negatively regulated by glucokinase regulatory protein (GKRP), which reversibly binds the enzyme to form an inactive complex. Binding is stimulated by fructose 6-phosphate and sorbitol 6-phosphate (hence high concentrations of these molecules tend to reduce GCK1 activity) and inhibited by fructose 1-phosphate (hence a high concentration of this molecule tends to increase GCK1 activity). Once formed, the complex is translocated to the nucleus. In the presence of high glucose concentrations, the nuclear GCK1:GKRP complex dissociates, freeing GCK1 to return to the cytosol. The free GKRP is thought also to return to the cytosol under these conditions, but this return has not been confirmed experimentally. Possible physiological roles for this sequestration process are to decrease futile cycling between glucose and glucose 6 phosphate in hepatocytes under low-glucose conditions, and to decrease the lag between a rise in intracellular glucose levels and the onset of glucose phosphorylation in both hepatocytes and pancreatic beta cells (Brocklehurst et al. 2004; Shiota et al. 1999).
References, PMID: 10601273, 14627435

Steps, following the curated links (steps without a link are placed after those that make their inputs), forming a cycle whose starting point here is arbitrary:

Step 1: NPC exports GCK1 from nucleus
Free glucokinase (GCK1) leaves the nucleus via the nuclear pore. While the GCK1 protein contains a nuclear export sequence motif, the molecular details of the GCK1 export process remain to be worked out (Shiota et al. 1999).
Inputs: GCK [nucleoplasm]
Outputs: GCK [cytosol]
References, PMID: 10601273
Followed by: step 2

Step 2: glucokinase (GCK1) + glucokinase regulatory protein (GKRP) <=> GCK1:GKRP complex
Glucokinase (GCK1) reversibly binds glucokinase regulatory protein (GKRP) to form an inactive complex. Binding is stimulated by fructose 6-phosphate and sorbitol 6-phosphate (hence high concentrations of these molecules tend to reduce GCK1 activity) and inhibited by fructose 1-phosphate (hence a high concentration of this molecule tends to increase GCK1 activity) (Brocklehurst et al. 2004).
Inputs: GCKR + GCK
Outputs: GCK1:GCKR complex
Location: cytosol
Catalyst: GCKR, kinase inhibitor activity
Activators (+): Fru(6)P | Sor6P
Inhibited by: Fru 1-P
Where:
  GCK1:GCKR complex = complex of GCKR, GCK
  Fru 1-P = keto-D-fructose 1-phosphate
  Fru(6)P = beta-D-fructofuranose 6-phosphate(2-)
  Sor6P = D-glucitol 6-phosphate
References, PMID: 14627435
Followed by: step 3

Step 3: NPC transports GCK1:GCKR from cytosol to nucleoplasm
The complex of glucokinase (GCK1) and glucokinase regulatory protein (GCKR) is translocated to the nucleus via the nuclear pore (Shiota et al. 1999).
Inputs: GCK1:GCKR complex [cytosol]
Outputs: GCK1:GCKR complex [nucleoplasm]
Catalyst: Nuclear Pore Complex (NPC) [nuclear envelope], structural constituent of nuclear pore
Where:
  Nuclear Pore Complex (NPC) = complex of 16 NUP210, 32 Nup107-160 complex, 32 Nup62 Complex, 32 Nup93 complex, 16 Tpr, 16 POM121, 32 Nup50, 8 Nup153, 8 AAAS(1-546), 8 Nup214, 48 RAE1, 8 NUP98, 16 Nup188, 8 RANBP2, 16 NUPL2 (NUP42), 32 NDC1, 32 Nup88, 16 SEH1L-2
  Nup107-160 complex = complex of Nup107, SEC13, NUP98-5, Nup37, Nup133, SEH1L-1, Nup85, Nup160, Nup43
  Nup62 Complex = complex of Nup62, Nup54, NUP58
  NUP58 = any of NUP58-1, NUP58-2
  Nup93 complex = complex of Nup93, NUP35, Nup205, Nup155
  POM121 = any of POM121, POM121C
  NUP98 = any of NUP98-4, NUP98-3
References, PMID: 10601273
Followed by: step 4

Step 4: Dissociation of the nucleoplasmic GCK1:GCKR complex
In the presence of high glucose concentrations, the complex of nucleoplasmic glucokinase (GCK1) and glucokinase regulatory protein (GCKR) dissociates (Shiota et al. 1999).
Inputs: GCK1:GCKR complex
Outputs: GCKR + GCK
Location: nucleoplasm
Catalyst: GCK1:GCKR complex, glucose sensor activity (active unit: GCKR)
Activators (+): Glc
Where:
  Glc = D-glucopyranose
References, PMID: 10601273
Followed by: step 1

Step 5: cytosolic GCK1:GKRP complex <=> glucokinase (GCK1) + glucokinase regulatory protein (GKRP)
The cytosolic glucokinase (GCK1):glucokinase regulatory protein (GKRP) complex dissociates.However, while GCK1:GKRP complex formation is reversible (Brocklehurst et al. 2004) the major fate of these complexes in vivo appears to be transport to the nucleus (Shiota et al. 1999).
Inputs: GCK1:GCKR complex
Outputs: GCKR + GCK
Location: cytosol
Activators (+): Fru 1-P
Inhibited by: Fru(6)P | Sor6P
References, PMID: 10601273, 14627435

Genes (32): AAAS, GCK, GCKR, NDC1, NUP107, NUP133, NUP153, NUP155, NUP160, NUP188, NUP205, NUP210, NUP214, NUP35, NUP37, NUP42, NUP43, NUP50, NUP54, NUP58, NUP62, NUP85, NUP88, NUP93, NUP98, POM121, POM121C, RAE1, RANBP2, SEC13, SEH1L, TPR